Organism: Aliarcobacter butzleri (strain RM4018) (Arcobacter butzleri)

Member: Acyl carrier protein, gene acpP (Abu_2057), UniProt A8EWF1
  Location: Cytoplasm
  Function: Carrier of the growing fatty acid chain in fatty acid biosynthesis.
  Evidence for the pathway: by sequence model
Member: Beta-ketoacyl-[acyl-carrier-protein] synthase III, gene fabH (Abu_0295), UniProt A8ERJ6, EC 2.3.1.180
  malonyl-[ACP] + acetyl-CoA + H(+) = 3-oxobutanoyl-[ACP] + CO2 + CoA [RHEA:12080]
  Location: Cytoplasm
  Evidence for the pathway: by sequence model

Pathway: fatty acid biosynthesis (lipid metabolism) in Aliarcobacter butzleri (strain RM4018) (Arcobacter butzleri).
